ALPP (alkaline phosphatase, placental)
Signalling relations curated in SPIKE. Organism: Homo sapiens.

- Interacts with: PIGK (IP) [PMID 16189514]